Pathway figure: Proposed biosynthetic pathway to selected diarylheptanoids in the turmeric rhizome
Paper: Modules of co-regulated metabolites in turmeric (Curcuma longa) rhizome suggest the existence of biosynthetic modules in plant specialized metabolism. Zhengzhi Xie, et al. J Exp Bot. 2009 Jan;60(1):87-97. PMC3071761, F1

Caption: Proposed biosynthetic pathway to selected diarylheptanoids in the turmeric rhizome. Solid and dashed arrows are for established and proposed conversions, respectively. Note that compounds 9 and 10 are not proposed to be intermediates in the biosynthesis of curcumin 1 because they belong to a different metabolite module. Compounds derived from this pathway, but which would require several additional steps are shown to the right. Structures of the diarylheptanoids are drawn in keto-enol tautomer form, which is how they would exist in solution (), although they are typically named after their β-diketide tautomeric forms.
